A compound

Properties:
  Formula: C23H35N3O5
  Exact mass: 433.2577
  Mol weight: 433.5411

Name of this compound: N-Formyl-norleucyl-leucyl-phenylalanyl-methylester
KEGG compound C11298
Also called: f-NLP-ME

Cross-references:
  PubChem: 13473
  ChEBI: 7281
  NIKKAJI: J739.880H
